The Multidrug/Oligosaccharidyl-lipid/Polysaccharide (MOP) Flippase Superfamily (TC 2.A.66) (part 2 of 2)
============================================================

Transporter Classification Database family. Class 2: Electrochemical Potential-driven Transporters; subclass 2.A: Porters (uniporters, symporters, antiporters). Superfamily: Multidrug/Oligosaccharidyl-lipid/Polysaccharide Flippase (MOP) Superfamily. 134 transport systems.

2.A.66.1.58  Detoxification-50, DTX50, of 505 aas and 12 TMSs. It catalyzes abscisic acid efflux and modulates ABA sensitivity as well as drought tolerance (Zhang et al. 2014). It may also function in heavy metal ion and drug export (Sailer et al. 2018; Li et al. 2002). Its ortholog in cucumber, the vacuolar MATE/DTX protein, exports cucurbitacin C, and its gene is co-regulated with bitterness biosynthesis in cucumber (Ma et al. 2023).
Example: DTX50 of Arabidopsis thaliana
Protein: DTX50 (Q9FJ87) - Protein DETOXIFICATION 50 - Arabidopsis thaliana (Mouse-ear cress) - 12 TMS - Cell membrane / Multi-pass membrane protein

2.A.66.1.59  The Activated Disease Susceptibility 1, ADS1 (DTX51, ABS3, ADP1, NIC4), putative exporter of 532 aas and 12 TMSs. ADS1 negatively regulates the accumulation of the plant immune activator salicylic acid as well as cognate Pathogenesis-Related 1 (PR1) gene expression which influences microbial pathogenesis (Sun et al. 2011). It may be a salicylate exporter.
Example: ADS1 of Arabidopsis thaliana
Substrates: salicylate
Protein: DTX51 (Q9SZE2) - Protein DETOXIFICATION 51 - Arabidopsis thaliana (Mouse-ear cress) - 12 TMS - Endosome membrane / Multi-pass membrane protein

2.A.66.1.60  Probable multidrug resistence efflux pump of 452 aas and 12 TMSs in a 6 + 6 TMS arrangement.
Example: MDR pump of Candidatus Prometheoarchaeum syntrophicum
Protein: WP_147664103 - WP_147664103.1 multidrug transporter - Candidatus Prometheoarchaeum syntrophicum - 12 TMS

2.A.66.1.61  Vacuolar nicotine exporter (from the cytoplasm into the vacuole), the NtMATE2 transporter, also designated the DETOXIFICATION 40-like protein, of 500 aas and 12 TMSs in a 6 + 6 TMS arrangement. NtMATE2 is located in the vacuole membrane of the tobacco plant root and is involved in the transport of nicotine, a secondary or specialized metabolic compound in Solanaceae ((Shoji et al. 2009). The crystal structures of NtMATE2 in its outward-facing forms have been determined (Tanaka et al. 2021). The overall structure has a bilobate V-shape with pseudo-symmetrical assembly of the N- and C-lobes. In one crystal structure, the C-lobe cavity of NtMATE2 interacts with an unidentified molecule that may mimic a substrate. NtMATE2-specific conformational transitions imply that an unprecedented movement of the transmembrane alpha-helix 7 (TMS7) is related to the release of the substrate into the vacuolar lumen (Tanaka et al. 2021).
Example: NtMATE2 of Nicotiana tabacum (common tobacco)
Substrates: (S)-nicotine
Protein: LOC107807968 (A3KDM5) - Protein DETOXIFICATION - Nicotiana tabacum (Common tobacco) - 12 TMS

2.A.66.1.62  MATE family toxin extrusion protein 3 (Mate3/Slc47a2.1) of 590 aas and 13 TMSs in a 2 + 4 + 2 + 4 + 1 (C-terminal) TMSs. The 2 + 4 TMSs are repeated twice and comprise the usual 6 TMS repeat unit. its gene is highly expressed in the kidneys, intestine, testes, and brain of males. It interacts with xenobiotic compounds, suggesting a role in the efflux of toxic compounds (Vujica et al. 2023). These autors also showed that this porter interacts with and may export dozens of polutants in an aqueous environment.
Example: MATE family protein of Danio rerio
Substrates: drug
Protein: NP_001073648.1 - multidrug and toxin extrusion protein 1 - Danio rerio - 13 TMS

2.A.66.1.63  MATE efflux family protein, DTX5 or MATE5, of 479 aas and 12 TMSs, preferentially transports different astringencies of proanthocyanidins (PAs) in persimmon (Liu et al. 2023). DkDTX5/MATE5 binds PA precursors via Ser-84, demostrating an association between the transporter and PA variation (Liu et al. 2023).
Example: MATE5 of Triticum urartu
Protein: EMS53951.1 - MATE efflux family protein 5 - Triticum urartu - 12 TMS

2.A.66.1.64  Aluminium-activated citrate transporter of 555 aas with 10 TMSs in a 4 + 2 + 4 TMS arrangement, AvAACT1. This transporter facilitates citrate secretion from the roots, thereby detoxifying external Al ions. Its structure has been determined (Nguyen Thao et al. 2025). This protein is 94% identical to TC# 2.A.66.1.53 in wheat.
Example: AvAACT1 of Hordeum vulgare subsp. vulgare (barley)
Substrates: citrate salt
Protein: ANN88347.1 - aluminium-activated citrate transporter - Hordeum vulgare subsp. vulgare - 10 TMS

Subfamily 2.A.66.2: The Polysaccharide Transport (PST) Family

2.A.66.2.1  Lipopolysaccharide (possibly the O-antigen side chain intermediate) exporterGram-negative bacteriaRfbX1 of E. coli
Substrates: lipopolysaccharide
Protein: rfbX (P37746) - Putative O-antigen transporter - Escherichia coli (strain K12) - 12 TMS - Cell inner membrane / Multi-pass membrane protein
PMIDs: 7517390, 7517391, 9097040, 9278503, 16738553, 15919996
Pfam: PF01943

2.A.66.2.2  Probable succinoglycan exporterGram-negative bacteriaExoT of Rhizobium meliloti
Substrates: polysaccharide
Protein: exoT (P33699) - Succinoglycan biosynthesis transport protein ExoT - Rhizobium meliloti (strain 1021) (Ensifer meliloti) (Sinorhizobium meliloti) - 13 TMS - Cell membrane / Multi-pass membrane protein
PMIDs: 8226645, 8226646, 8118055, 11481431
Pfam: PF01943

2.A.66.2.3  Undecaprenol-pyrophosphate O-antigen flippase WzxE
Example: WzxE of E. coli (P0AAA7) [Gram-negative bacteria]
Protein: wzxE (P0AAA7) - Lipid III flippase - Escherichia coli (strain K12) - 12 TMS - Cell inner membrane / Multi-pass membrane protein
PMIDs: 1379743, 9278503, 16738553, 15919996
Pfam: PF01943

2.A.66.2.4  Probable acetan exporterGram-negative bacteriaAceE of Acetobacter xylinus
Substrates: N-phenylacetamide
Protein: Q44575 - AceE - Acetobacter xylinum - 11 TMS - Cell inner membrane / Multi-pass membrane protein
PMIDs: 8988363
Pfam: PF01943

2.A.66.2.5  Capsular polysaccharide exporterGram-positive bacteriaCapF of Staphylococcus aureus
Substrates: [3)-beta-D-galactopyranuronosyl-(1->3)-2-acetamido-4-amino-2,4,6-trideoxy-alpha-D-glucopyranosyl-(1->4)-beta-D-galactopyranurosyl-(1->]n
Protein: capF (P39855) - Capsular polysaccharide biosynthesis protein CapF - Staphylococcus aureus - 11 TMS - Cell membrane / Multi-pass membrane protein
PMIDs: 7961465
Pfam: PF01943

2.A.66.2.6  Teichuronic acid exporter, TuaB (YvhB)Gram-positive bacteriaTuaB of Bacillus subtilis
Substrates: teichuronic acid
Protein: tuaB (O32273) - Teichuronic acid biosynthesis protein TuaB - Bacillus subtilis (strain 168) - 14 TMS - Cell membrane / Multi-pass membrane protein
PMIDs: 10048024, 9384377
Pfam: PF01943

2.A.66.2.7  Lipopolysaccharide (colanic acid) exporter, WzxCGram-negative bacteriaWzxC of E. coli
Substrates: lipopolysaccharide
Protein: wzxC (P77377) - Lipopolysaccharide biosynthesis protein WzxC - Escherichia coli (strain K12) - 14 TMS - Cell inner membrane / Multi-pass membrane protein
PMIDs: 8759852, 9097040, 9278503, 16738553, 15919996
Pfam: PF01943

2.A.66.2.8  Exopolysaccharide (Amylovoran) exporter, AmsL
Example: AmsL of Erwinia amylovora [Gram-negative bacteria]
Substrates: exopolysaccharide
Protein: D4HW93 - Flippase - Erwinia amylovora (strain CFBP1430) - 11 TMS

2.A.66.2.9  The Succinoglycan Biosynthesis Transporter homologue, Mth342 Archaea Mth342 of Methanobacterium thermoautotrophicum (O26442)
Substrates: polysaccharide

2.A.66.2.10  The O-antigent transporter homologue, Mth347ArchaeaMth347 of Methanobacterium thermoautotrophicum(O26447)
Protein: MTH_RS01595 (O26447) - MTH347 - Methanothermobacter thermautotrophicus - 12 TMS - Cell membrane / Multi-pass membrane protein
PMIDs: 9371463
Pfam: PF01943

2.A.66.2.11  Exopolysaccharide exporter, EpsE (Huang and Schell, 1995)BacteriaEpsE of Ralstonia solanacearum (Q45411)
Substrates: exopolysaccharide
Protein: epsE (Q45411) - EPS I polysaccharide export inner membrane protein EpsE - Ralstonia solanacearum (Pseudomonas solanacearum) - 12 TMS - Cell inner membrane / Multi-pass membrane protein
PMIDs: 7476194
Pfam: PF01943

2.A.66.2.12  Isoprenoid lipid sugar glycan flippase, Wzx (note: Wzx forms a complex with Wzy and Wzz for assembly of periplasmic O-antigen) (Marolda et al., 2006). Wzx has a 12 TMS topology (Cunneen and Reeves, 2008). WzyE (450aas; 12 TMSs; TC#9.B.128.1.1; B614D1) is called the enterobacterial common antigen (ECA) polysaccharide chain elongation polymerase (Marolda et al., 2006). The structure of Wzz has been determined by cryoEM (Collins et al. 2017).
Example: Wzx of E. coli (Q1L811) [Bacteria]
Protein: Q1L811 - Wzx - Escherichia coli - 12 TMS - Cell inner membrane / Multi-pass membrane protein
PMIDs: 17600060
Pfam: PF01943

2.A.66.2.13  Unknown PST proteinBacteriaUnknown PST protein of Alteromonadales bacterium (A0XZ57)
Protein: A0XZ57 - ATW7_18400 aka Putative uncharacterized protein - Alteromonadales bacterium TW-7 - 12 TMS - Cell inner membrane / Single-pass membrane protein
Pfam: PF01943

2.A.66.2.14  The 14 TMS SpoVB protein (possibly catalyzes lipid-linked oligosaccharide transport across the cytoplasmic membrane; required for proper cell wall biosynthesis) (Vasudevan et al., 2009).
Example: The SpoVB protein of Bacillus subtilis (Q00758) [Firmicutes]
Substrates: lipooligosaccharide
Protein: spoVB (Q00758) - Stage V sporulation protein B - Bacillus subtilis (strain 168) - 14 TMS - Cell membrane / Multi-pass membrane protein
PMIDs: 1744050, 9384377
Pfam: PF01943

2.A.66.2.15  Anionic O-antigen (undecaprenyl pyrophosphate-linked anionic O-Ag) subunit flippase, Wzx. Translocates from the inner to the outer leaflets of the inner membrane. The topology has been studied (Ormazabal et al. 2010).
Example: Wzx of Pseudomonas aeruginosa (G3XD19) [Bacteria]
Protein: wzx (G3XD19) - O-antigen translocase - Pseudomonas aeruginosa (strain ATCC 15692 / PAO1 / 1C / PRS 101 / LMG 12228) - 12 TMS
PMIDs: 10984043

2.A.66.2.16  Capsular polysaccharide exporter, CpsU (428aas; 12 TMSs).
Example: CpsU of Streptococcus thermophilus (Q8KUK6) [Bacteria]
Substrates: [3)-beta-D-galactopyranuronosyl-(1->3)-2-acetamido-4-amino-2,4,6-trideoxy-alpha-D-glucopyranosyl-(1->4)-beta-D-galactopyranurosyl-(1->]n
Protein: Q8KUK6 - CpsU - Streptococcus thermophilus - 14 TMS
PMIDs: 12647947
Pfam: PF01943

2.A.66.2.17  Sporulation protein YkvU
Example: YkvU of Bacillus subtilis [Bacilli]
Protein: ykvU (O31686) - Sporulation protein YkvU - Bacillus subtilis (strain 168) - 12 TMS - Forespore membrane / Multi-pass membrane protein
PMIDs: 9384377, 12662922, 15292147
Pfam: PF01943

2.A.66.2.18  O-antigen transmembrane translocase, Wzx (Franklin et al. 2011). In S. enterica groups B, D2 and E, Wzx translocation exhibits specificity for the repeat-unit structure, as variants with single sugar differences are translocated with lower efficiency, and little long-chain O antigen is produced. It appears that Wzx translocases are specific for their O antigen for normal levels of translocation (Hong et al. 2012).
Example: Wzx of Salmonella enterica subsp. enterica [Bacteria]
Protein: H2B829 - Wzx - Salmonella enterica subsp. enterica serovar Minnesota - 12 TMS

2.A.66.2.19  O-antigen transmembrane translocase, Wzx (Franklin et al. 2011). For S. enterica groups B, D2 and E, Wzx translocation exhibits specificity for the repeat-unit structure, as variants with single sugar differences are translocated with lower efficiency, and little long-chain O antigen is produced. It appears that Wzx translocases are specific for their O antigen for normal levels of translocation (Hong et al. 2012).
Example: Wzx of Salmonella typhimurium subsp. houtenae [Bacteria]
Protein: H2B831 - Wzx - Salmonella enterica subsp. houtenae serovar 48:g,z51:- - 11 TMS

2.A.66.2.20  PST family homologue of 14 TMSs
Example: Hypothetical protein of Parachlamydia acanthamoebae [Chlamydiae]
Substrates: polysaccharide
Protein: F8KUW5 - Putative uncharacterized protein - Parachlamydia acanthamoebae (strain UV7) - 14 TMS

2.A.66.2.21  Putative polysaccharide transporter
Example: Putative polysaccharide transporter of Leptospira interrogans [Spirochaetes]
Substrates: polysaccharide
Protein: Q8F225 - Polysaccharide biosynthesis protein - Leptospira interrogans serogroup Icterohaemorrhagiae serovar Lai (strain 56601) - 12 TMS

2.A.66.2.22  Choline-derivatized teichoic acid exporter (flippase), TacF of495 aas. TacF is responsible for the choline dependent growth phenotype (Damjanovic et al. 2007).
Example: TacF of Streptococcus pneumoniae [Firmicutes]
Substrates: teichoic acid
Protein: Q8DPI1 - Uncharacterized protein - Streptococcus pneumoniae (strain ATCC BAA-255 / R6) - 14 TMS

2.A.66.2.23  Xanthan precursor exporter of 499 aas and 14 TMSs, GumJ (Bianco et al. 2014).
Example: GumJ of Xanthomonas campestris [Proteobacteria]
Substrates: polysaccharide
Protein: B0RRI5 - GumJ protein - Xanthomonas campestris pv. campestris (strain B100) - 14 TMS

2.A.66.2.24  Putative polysaccharide exporter of 471 aas and 14 TMSs
Example: UP of E. coli
Substrates: polysaccharide
Protein: E3PBQ7 - Putative polysaccharide biosynthesis protein - Escherichia coli O78:H11 (strain H10407 / ETEC) - 14 TMS

2.A.66.2.25  Polysaccharide export protein of 572 aas and 12 TMSs.
Example: PS exporter of Candidatus Beckwithbacteria bacterium
Protein: AKM79444 - AKM79444.1 polysaccharide biosynthesis protein - Candidatus Beckwithbacteria bacterium GW2011_GWC1_49_16 - 12 TMS

2.A.66.2.26  Uncharacterized MOP superfamily member of 456 aas and 12 TMSs.
Example: UP of Parvularcula oceani
Protein: WP_081871344.1 - hypothetical protein - Parvularcula oceani - 13 TMS

2.A.66.2.27  Putative flippase of 416 aas and 12 TMSs.
Example: Flippase of Candidatus Marithrix sp. Canyon 246
Protein: WP_069472603.1 - flippase - Candidatus Marithrix sp. Canyon 246 - 12 TMS

2.A.66.2.28  Uncharacterized protein of 435 aas and 13 TMSs.
Example: UP of Bacillus wiedmannii
Protein: WP_098632373.1 - hypothetical protein - Bacillus wiedmannii - 13 TMS

2.A.66.2.29  Uncharacterized polysaccharide precursor flippase of 476 aas and 14 TMSs.
Example: UP of Clostridium botulinum
Protein: WP_012047910.1 - polysaccharide biosynthesis protein - Clostridium botulinum - 14 TMS

2.A.66.2.30  Uncharacterized putative carbohydrate-lipid flippase of 486 aas and 14 TMSs in a 6 + 2 + 6 arrangement.
Example: UP of Bacteroides timonensis
Protein: WP_044267152.1 - hypothetical protein - Bacteroides timonensis - 14 TMS

2.A.66.2.31  Uncharacterized protein of 455 aas and 14 TMSs.
Example: UP of Exiguobacterium sp. KRL4
Protein: WP_071499863.1 - hypothetical protein - Exiguobacterium sp. KRL4 - 14 TMS

2.A.66.2.32  Probable polysaccharide biosynthesis transport proteinof 433 aas and 12 TMSs [Candidatus Amesbacteria bacterium
Example: PS transporter of Candidatus Amesbacteria bacterium
Substrates: polysaccharide
Protein: KKW01119.1 - putative transport protein (Probable polysaccharide biosynthesis transport protein) - Candidatus Amesbacteria bacterium GW2011_GWA1_48_9 - 12 TMS

Subfamily 2.A.66.3: The Oligosaccharidyl-lipid Flippase (OLF) Family

2.A.66.3.1  The OLF (Rft1 protein) of Saccharomyces cerevisiae. May play a role in phospholipid flipping from the inner leaflet of the plasma membrane to the outer leaflet (Chauhan et al. 2016).
Example: Rft1 of Saccharomyces cerevisiae [Eukaryotes]
Substrates: phospholipid
Protein: RFT1 (P38206) - Man(5)GlcNAc(2)-PP-dolichol translocation protein RFT1 - Saccharomyces cerevisiae (strain ATCC 204508 / S288c) (Baker's yeast) - 14 TMS - Endoplasmic reticulum membrane / Multi-pass membrane protein
PMIDs: 7673248, 7813418, 2832732, 11807558, 16847258
Pfam: PF04506

2.A.66.3.2  Endoplasmic reticular RFT1 protein, a Man(5)GlcNAc(2)-PP-dolichol translocation protein of 541 aas and 12 TMSs in a 6 + 6 TMS arrangement. It is probably an ntramembrane glycolipid transporter that operates in the biosynthetic pathway of dolichol-linked oligosaccharides, the glycan precursors employed in protein asparagine (N)-glycosylation. The sequential addition of sugars to dolichol pyrophosphate produces dolichol-linked oligosaccharides containing up to fourteen sugars, including two GlcNAcs, nine mannoses and three glucoses. Once assembled, the oligosaccharide is transferred from the lipid to nascent proteins by oligosaccharyltransferases. The assembly of dolichol-linked oligosaccharides begins on the cytosolic side of the endoplasmic reticulum membrane and finishes in its lumen. RFT1 could mediate the translocation of the cytosolically oriented intermediate DolPP-GlcNAc2Man5, produced by ALG11, into the ER lumen where dolichol-linked oligosaccharides assembly continues (Haeuptle et al. 2008, Vleugels et al. 2009). Rft1 is associated with congenital disorder of glycosylation, RFT1-CDG (Hirata et al. 2024).
Example: RFT1 of Homo sapiens (Q96AA3) [Animals]
Substrates: phospholipid
Protein: RFT1 (Q96AA3) - Man(5)GlcNAc(2)-PP-dolichol translocation protein RFT1 - Homo sapiens (Human) - 12 TMS - Membrane / Multi-pass membrane protein
OMIM: 611908, 612015
PMIDs: 12200473, 15489334, 18313027, 19701946
Pfam: PF04506

2.A.66.3.3  Nuclear division RFT1 homologuePlantsRFT1 homologue of Arabidopsis arenosa (Q6V5B3)
Substrates: phospholipid
Protein: Q6V5B3 - Nuclear division RFT1-like protein - Cardaminopsis arenosa (Sand rock-cress) (Arabidopsis arenosa) - 13 TMS - Membrane / Multi-pass membrane protein
PMIDs: 14970339
Pfam: PF04506

2.A.66.3.4  Uncharacterized protein, RFT1 homologue, of 469 aas and 14 TMSs.
Example: RFT1 homologue of Paramecium tetraurelia (A0D5K0) [Ciliates]
Substrates: phospholipid
Protein: GSPATT00013747001 (A0D5K0) - RFT1 homologue - Paramecium tetraurelia - 14 TMS - Membrane / Multi-pass membrane protein
PMIDs: 17086204
Pfam: PF04506

Subfamily 2.A.66.4: The Mouse Virulence Factor (MVF) Family

2.A.66.4.1  The mouse virulence factor, MviN. (May flip the Lipid II peptidoglycan precursor from the cytoplasmic side of the inner membrane to the periplasmic surface) (Vasudevan et al., 2009). MviN, a putative lipid flippase (Fay and Dworkin, 2009). In E. coli, MviN is an essential protein which when defective results in the accumulation of polyprenyl diphosphate-N-acetylmuramic acid-(pentapeptide)-N-acetyl-glucosamine. This may be the peptidoglycan intermediated exported via MviN (Inoue et al. 2008). It is essential for the growth of several bacteria.
Example: MviN of Salmonella typhimurium (P37169) [Bacteria]
Substrates: keto-D-fructose 6-phosphate
Protein: murJ (P37169) - Probable lipid II flippase MurJ - Salmonella typhimurium (strain LT2 / SGSC1412 / ATCC 700720) - 14 TMS - Cell inner membrane / Multi-pass membrane protein
PMIDs: 8200538, 11677609
Pfam: PF03023

2.A.66.4.2  Putative virulence factor, MviN (21% identity with 2.A.66.4.1)BacteriaMviN of Borrelia garinii (Q65ZW3)
Substrates: keto-D-fructose 6-phosphate
Protein: Q65ZW3 - Virulence factor MviN protein - Borrelia garinii - 13 TMS - Membrane / Multi-pass membrane protein
PMIDs: 15547252
Pfam: PF03023

2.A.66.4.3  Peptidoglycan biosynthesis protein MurJ (Ruiz 2008). A 3-d structural model showed a solvent-exposed cavity within the plane of the membrane (Butler et al. 2013). MurJ has 14 TMSs, and specific charged residues localized in the central cavity are essential for function. This structural homology model suggests that MurJ functions as an essential transporter in PG biosynthesis (Butler et al. 2013). Based on an in vivo assay, MurJ is a flippase for the lipid-linked cell wall precursors, polyisoprenoid-linked disaccharide-peptapeptides (Sham et al. 2014). There is controversy about the role of this porter and FtsW/RodA which on the basis of an in vitro assay, were thought to be flippases for the same intermediate (Young 2014). MurJ, the bacterial lipid II flippase, functions by an alternating-access mechanism (Kumar et al. 2019). The crystal structure of MurJ in a "squeezed" form, distinct from its inward- and outward-facing forms, has been published (Kohga et al. 2022). These authors reported two crystal structures of inward-facing forms from Arsenophonus endosymbiont MurJ and a crystal structure of E. coli MurJ in a "squeezed" form, which lacks a cavity to accommodate the substrate, mainly because of the increased proximity of transmembrane helices 2 and 8. Molecular dynamics simulations support the hypothesis that the squeezed form is an intermediate conformation (Kohga et al. 2022).
Example: MurJ of Escherichia coli [Bacteria]
Substrates: glutamine
Protein: murJ (P0AF16) - Lipid II flippase MurJ - Escherichia coli (strain K12) - 13 TMS - Cell inner membrane / Multi-pass membrane protein
Structures: 6CC4
PMIDs: 8905232, 9278503, 16738553, 15919996, 18708495, 18832143, 21386816
Pfam: PF03023

2.A.66.4.4  MviN. Essential for peptidoglycan biosynthesis (Gee et al. 2012).
Example: MviN of Mycobacterium tuberculosis [Actinobacteria]
Substrates: keto-D-fructose 6-phosphate
Protein: mviN (O05435) - Probable peptidoglycan biosynthesis protein MviN - Mycobacterium tuberculosis (strain CDC 1551 / Oshkosh) - 15 TMS - Cell membrane / Multi-pass membrane protein

2.A.66.4.5  MviN; LuxO regulated for induction during the early logarithmic and stationary phase of growth (Cao et al. 2010).
Example: MviN of Vibrio alginolyticus [Enterobacteria]
Substrates: keto-D-fructose 6-phosphate
Protein: D0WY71 - MviN protein - Vibrio alginolyticus 40B - 13 TMS

2.A.66.4.6  Uncharacterized protein
Example: UP of E. coli [Proteobacteria]
Protein: A7ZNK3 - Putative membrane protein - Escherichia coli O139:H28 (strain E24377A / ETEC) - 12 TMS

2.A.66.4.7  Probable peptidoglycan-lipid II flippase, MurJ or MviN; essential for cell wall synthesis and viability (Mohamed and Valvano 2014).
Example: MurJ of Burkholderia cenocepacia [Proteobacteria]
Substrates: lipid-linked peptidoglycan
Protein: B1JXG0 - Protein MurJ homolog - Burkholderia cenocepacia (strain MC0-3) - 13 TMS

2.A.66.4.8  MurJ (MviV) of 475 aas and 14 TMSs. Kuk et al. 2016 presented a crystal structure of MurJ from Thermosipho africanus in an inward-facing conformation at 2.0-A resolution. A hydrophobic groove is formed by two C-terminal transmembrane helices, which leads into a large central cavity that is mostly cationic. Their results suggest that alternating access is important for MurJ function, which may be applicable to other MOP superfamily transporters (Kuk et al. 2016).
Example: MurJ of Thermosipho africanus
Protein: murJ (B7IE18) - Lipid II flippase MurJ - Thermosipho africanus (strain TCF52B) - 14 TMS
Structures: 5T77, 6NC6, 6NC7, 6NC8, 6NC9

Subfamily 2.A.66.5: The Agrocin 84 Antibiotic Exporter (AgnG) Family

2.A.66.5.1  The agrocin 84 exporter, AgnGBacteriaAgnG of Agrobacterium tumefaciens (Q676G9)
Substrates: agrocin 84
Protein: Q676G9 - AgnG - Agrobacterium tumefaciens - 13 TMS - Basal cell membrane / Multi-pass membrane protein
PMIDs: 16731618

2.A.66.5.2  AgnG homologue 1 (433aas; 12TMSs; (2)6 )BacteriaAgnG homologue 1 of Nitrococcus mobilis (A4BUA1)
Substrates: agrocin 84
Protein: A4BUA1 - AgnG homologue 1 - Nitrococcus mobilis Nb-231 - 12 TMS - Cell membrane / Multi-pass membrane protein
Pfam: PF01943

2.A.66.5.3  AgnG homologue 2 (448aas; 12TMSs; (2)6. Probable polysaccharide exporter.
Example: AgnG homologue 2 of Lyngbya sp. PCC8106 (A0YL48) [Bacteria]
Substrates: polysaccharide
Protein: A0YL48 - AgnG homologue 2 - Lyngbya sp. PCC 8106 - 12 TMS - Cell inner membrane / Single-pass membrane protein
Pfam: PF01943

Subfamily 2.A.66.6: The Putative Exopolysaccharide Exporter (EPS-E) Family

2.A.66.6.1  Putative exopolysaccharide transporter with two subunits, PelFG (PelF has 507 aas and 1 N-terminal TMS, while PelG has 456 aas and 12 TMSs) (Vasseur et al., 2007)
Example: PelFG of Pseudomonas aeruginosa (Q02PM3) [Bacteria]
Substrates: exopolysaccharide
Proteins: pelF (Q9HZE9) - PelF - Pseudomonas aeruginosa (strain ATCC 15692 / DSM 22644 / CIP 104116 / JCM 14847 / LMG 12228 / 1C / PRS 101 / PAO1) - 3 TMS; pelG (Q9HZF0) - PelG - Pseudomonas aeruginosa (strain ATCC 15692 / DSM 22644 / CIP 104116 / JCM 14847 / LMG 12228 / 1C / PRS 101 / PAO1) - 12 TMS

2.A.66.6.2  Fusion protein (986 aas): Glycosyl transferase group 1 (residues 1-550); putative transporter (flippase) (residue 551-986; 12(6+6) TMSs)BacteriaFusion protein of Ralstonia solanacearum (EAP70965)
Substrates: glycosyl group
Protein: A3RZV8 - Glycosyl transferases group 1 - Ralstonia solanacearum UW551 - 13 TMS - Endoplasmic reticulum membrane / Multi-pass membrane protein
PMIDs: 16404955
Pfam: PF00534

Subfamily 2.A.66.7: Putative O-Unit Flippase (OUF) Family

2.A.66.7.1  Putative O-unit flippase (OUF1)BacteriaOUF1 of Pseudomonas fluorescens (Q4K6F5)
Substrates: homopolysaccharide
Protein: Q4K6F5 - PFL_5099 aka O-unit flippase, putative - Pseudomonas fluorescens (strain Pf-5 / ATCC BAA-477) - 12 TMS - Cell outer membrane / Lipid-anchor
PMIDs: 15980861

Subfamily 2.A.66.8: Unknown MOP-1 (U-MOP1) Family (Most closely related to the OLF Family (2.A.66.3))

2.A.66.8.1  Hypothetical protein (598aas with 12-14TMSs; probably 14 with the central 2 being of low hydrokphobicity) The topologies and sequence similarities of subfamily 8 is like that of subfamily 3.
Example: Hypothetical protein of Trypanosoma brucei (Q383B3) [Protozoa]
Protein: Tb11.01.3540 (Q383B3) - Putative uncharacterized protein - Trypanosoma brucei - 10 TMS - Membrane / Multi-pass membrane protein
PMIDs: 16020724, 16020726
Pfam: PF04506

2.A.66.8.2  Hypothetical protein (729aas; 14TMSs ?)ProtozoaHypothetical protein of Leishmania infantum (A4I3X2)
Protein: A4I3X2 - Putative uncharacterized protein - Leishmania infantum - 14 TMS - Membrane / Multi-pass membrane protein
PMIDs: 17572675
Pfam: PF04506

Subfamily 2.A.66.9: The Progressive Ankylosis (Ank) Family

2.A.66.9.1  The progressive ankylosis (ANK) protein (AnkH; SLC62A1) gives rise to craniometaphyseal bone dysplasia in man. This 12 TMS protein was reported to transport pyrophosphate, but a more recent report suggests it transports ATP instead of pyrophosphate (Szeri et al. 2022). It is expressed in the primary ciliary/basal body complex of kidney and bone tissues (Nürnberg et al., 2001; Carr et al. 2009). It is critical for the regulation of pyrophosphate, and gain of function ANK mutations are associated with calcium pyrophosphate deposition disease (Mitton-Fitzgerald et al. 2016).
Example: AnkH of Homo sapiens (Q9HCJ1) [Animals]
Substrates: diphosphate(4-), ATP
Protein: ANKH (Q9HCJ1) - Mineralization regulator ANKH - Homo sapiens (Human) - 12 TMS - Membrane / Multi-pass membrane protein
OMIM: 118600, 123000, 605145
PMIDs: 10894769, 10997877, 12975309, 14702039, 15489334, 11326338, 11326272, 12297987, 12297989, 13130483
Pfam: PF07260

2.A.66.9.2  Hypothetical protein, Pcar_0400
Example: Pcar_0400 of Pelobacter carbinolicus (Q3A7I4) [Bacteria]
Protein: Q3A7I4 - Pcar_0400 aka Putative uncharacterized protein - Pelobacter carbinolicus (strain DSM 2380 / Gra Bd 1) - 12 TMS - Cell outer membrane / Lipid-anchor
Pfam: PF07260

2.A.66.9.3  Ank family memberBacteriaAnk protein of Desulfuromonas acetoxidans (Q1K211)
Substrates: diphosphate(4-)
Protein: Q1K211 - Ank protein - Desulfuromonas acetoxidans DSM 684 - 12 TMS - Cell membrane / Multi-pass membrane protein
Pfam: PF07260

Subfamily 2.A.66.10: LPS Precursor Flippase (LPS-F) Family

2.A.66.10.1  Wzx isoprenoid-linked O-antigen precursor glycan translocase. A 12 TMS topology with N- and C-termini in the cytoplasm has been established, and functionally important residues have been identified (Marolda et al. 2010). A substrate:proton antiport mechanism has been established (Islam et al. 2013). The Wzx/Wzy pathway produces repeat-units of mostly 3-8 sugars on the cytosolic face of the cytoplasmic membrane that is translocated by the Wzx flippase to the periplasmic face and is polymerized by Wzy polymerase to give long-chain polysaccharides (Hong et al. 2023).
Example: Wzx of E. coli O157:H7 str 1125 [Proteobacteria]
Substrates: hydron
Protein: F1XYT9 - O-antigen flippase Wzx - Escherichia coli O157:H7 str. 1125 - 12 TMS

Subfamily 2.A.66.11: Uncharacterized MOP-11 (U-MOP11) Family

2.A.66.11.1  Uncharacterized protein
Example: Uncharacterized protein of Streptomyces coelicolor [Actinobacteria]
Protein: Q9RJJ1 - Putative integral membrane protein - Streptomyces coelicolor (strain ATCC BAA-471 / A3(2) / M145) - 12 TMS

2.A.66.11.2  Uncharacterized protein
Example: Uncharacterized protein of Beggiatoa alba [Proteobacteria]
Protein: I3CIB8 - Membrane protein involved in the export of O-antigen and teichoic acid - Beggiatoa alba B18LD - 12 TMS

Subfamily 2.A.66.12: Uncharacterized MOP-12 (U-MOP12) Family

2.A.66.12.1  Uncharacterized MOP superfamily member of 506 aas and 14 TMSs. Subfamily 2.A.66.12 may be most closely related to 2.A.66.2, suggesting that these proteins are glycolipid flippases.
Example: U-MOP family 12 member-1 of Myxococcus xanthus [δ-Proteobacteria]
Protein: exoM (Q1D7B4) - Putative membrane protein - Myxococcus xanthus (strain DK 1622) - 14 TMS

2.A.66.12.2  Uncharacterized MOP superfamily member of 1049 aas and 14 or 15 TMSs
Example: U-MOP family 12 member-2 [Bacteroidetes]
Protein: B7B640 - Putative uncharacterized protein - Parabacteroides johnsonii DSM 18315 - 15 TMS

2.A.66.12.3  Uncharacterized MOP superfamily member of 489 aas and 14 TMSs
Example: U-MOP family 12 member-3 [Archaea]
Protein: D2RXY9 - Polysaccharide biosynthesis protein - Haloterrigena turkmenica (strain ATCC 51198 / DSM 5511 / NCIMB 13204 / VKM B-1734) - 14 TMS

2.A.66.12.4  Uncharacterized MOP superfamily member of 487 aas and 14 TMSs
Example: U-MOP superfamily protein [Archaea]
Protein: L0AKF7 - Membrane protein involved in the export of O-antigen and teichoic acid - Natronobacterium gregoryi SP2 - 14 TMS

2.A.66.12.5  Uncharacterized MOP superfamily of 488 aas and 14 TMSs
Example: U-MOP superfamily member [Archaea]
Protein: L0IDC2 - Membrane protein involved in the export of O-antigen and teichoic acid - Halovivax ruber XH-70 - 14 TMS

2.A.66.12.6  Putative polysaccharide exporter of 449 aas, YghQ.
Example: YghQ of E. coli [Proteobacteria]
Substrates: polysaccharide
Protein: L8CW92 - Inner membrane protein YghQ, probably involved in polysaccharide biosynthesis - Escherichia coli Nissle 1917 - 12 TMS

2.A.66.12.7  The succinoglycan biosynthesis transporter homologue, Mth342
Example: Mth342 of Methanobacterium thermoautotrophicum (O26442) [Archaea]
Protein: O26442 - MTH342 - Methanothermobacter thermautotrophicus - 14 TMS - Cell membrane / Multi-pass membrane protein
PMIDs: 9371463
Pfam: PF01943

2.A.66.12.8  Putative Wzx flippase of 499 aas and 14 TMSs (Hug et al. 2016).
Example: Wzx of Candidatus Peribacter riflensis
Protein: ALM14788 - ALM14788.1 flippase Wzx - Candidatus Peribacter riflensis - 14 TMS

2.A.66.12.9  Uncharacterized flippase of 516 aas and 14 TMSs
Example: UP of Cuniculiplasma divulgatum
Protein: SIM61939.1 - flippase - Cuniculiplasma divulgatum - 15 TMS

2.A.66.12.10  Uncharacterized protein of 452 aas and 12 TMSs.
Example: UP of Parvularcula oceani
Protein: WP_031549744.1 - hypothetical protein - Parvularcula oceani - 12 TMS

2.A.66.12.11  Uncharacterized putative flippase of 496 aas and 14 TMSs.
Example: UP of Cyclobacterium lianum
Protein: WP_073096027.1 - polysaccharide biosynthesis protein - Cyclobacterium lianum - 14 TMS

2.A.66.12.12  Exopolysaccharide flippase, Wzxeps (MXAN_7416) of 490 aas and 14 TMSs in a 6 + 2 + 6 TMS arrangement. The gene encoding this transporter is adjacent to two genes encoding EpsZ (MXAN_7415; TC# 9.B.18.1.6), a glycosyl transferase that initiates repeat unit synthesis, and an outer membrane exopolysaccharide export protein, Opx or EpsY (MXAN_7417; TC# 1.B.18.3.9) (Pérez-Burgos et al. 2020).
Example: Wzxeps of Myxococcus xanthus
Substrates: exopolysaccharide
Protein: Q1CVQ1 - Polysaccharide biosynthesis protein - Myxococcus xanthus (strain DK1622) - 14 TMS